Automatic matches of the figure's words to Homo sapiens gene names (unchecked): NAMPT, CD38, NMNAT1, NMNAT3, NMNAT2

Caption: Overview of NAD+ metabolism in the heart. NAD+ is synthesized through the de novo pathway and the salvage pathway in mammalian cells. The de novo pathway generates NAD+ from Trp or NA. The salvage pathway, indicated by the thicker arrows, is the major NAD+ biosynthesis pathway in the heart where NAM generated from NAD+-consuming enzymes is converted into NMN through NAMPT – the rate limiting enzyme. NMN can also be generated from NR by NRK1/2. NMN is further converted into NAD+ by NMNAT1-3. A redox potential between NAD+ and its reduced form NADH is established by key catabolic processes including glycolysis, fatty acid β-oxidation and TCA cycle, which drives the electron transport chain (ETC). On the other hand, NAD+ is consumed by NAD+-consuming enzymes, including CD38 that generates cADPR, which is a Ca2+-mobilizing second messenger, PARP that catalyzes protein PARylation and SIRT that catalyzes protein deacetylation. These enzymatic reactions produce NAM as a byproduct that can be recycled back into NAD+ salvage pathway. In addition, NAD+ can also be consumed by NAD+ kinase which generates NADP+. Through CD38, NADP+ is further converted into NAADP, which is another Ca2+-mobilizing second messenger.
Paper: NAD+ Metabolism as an Emerging Therapeutic Target for Cardiovascular Diseases Associated With Sudden Cardiac Death. Weiyi Xu, et al. Front Physiol. 2020;11:901. PMC7438569, F1
Pathway figure: NAD+ metabolism in the heart
